SF3B4: innate immunity interactions
Curated in InnateDB. Organism: Homo sapiens.

- BMPR1A interacts with SF3B4 (physical association). two hybrid, PMID 17513295; anti tag coimmunoprecipitation, kidney cell line, PMID 17513295; affinity chromatography technology, PMID 15351706
- ISG15 interacts with SF3B4 (physical association). affinity chromatography technology, PMID 16009940; unspecified method, epithelial cell, cervical cancer cell line, PMID 16009940